Organism: Homo sapiens
Source: CollecTRI2
Regulator class: other regulator or complex
Content: signed links from curated resources and from text mining of abstracts (ExTRI2); counts in brackets are statements of an increase or a decrease

Targets with no sign in the literature, given a positive sign by the database's default rules (1):
- STXBP1 (syntaxin binding protein 1): GOA

Regulator: STX1B (syntaxin 1B)
